# Chlorovirus NAD synthetase
KEGG ortholog K27450
